# CTDSP1 (CTD small phosphatase 1)

Organism: Homo sapiens
Source: DEPOD

Protein substrates and sites (7):
- AKT1 (AKT serine/threonine kinase 1): Ser-473 HFPQFsYSASG (in vitro and in vivo); PMID 28440748
- MYC (MYC proto-oncogene, bHLH transcription factor): Ser-62 PTPPLsPSRRS (in vitro and in vivo); PMID 25893300
- POLR2A (RNA polymerase II subunit A): Ser-1620,Ser-1648,Ser-1662,Ser-1676,Ser-1690,Ser-1704,Ser-1718,Ser-1732,Ser-1767,Ser-1802 SYSPTsPSYSP (in vitro and in vivo); PMID 12721286, 17157258
- REST (RE1 silencing transcription factor): Ser-861, Ser-864 STEDLsPPSPP; DLSPPsPPLPK (in vitro); PMID 30217818
- SMAD1 (SMAD family member 1): Ser-187, Ser-195, Ser-206 HPFPHsPNSSY, SSYPNsPGSSS, STYPHsPTSSD (in vitro and in vivo); PMID 17085434, 16882717
- SMAD2 (SMAD family member 2): Thr-8, Ser-245, Ser-250, Ser-255 SILPFtPPVVK, SMDTGsPAELS, SPAELsPTTLS, SPTTLsPVNHS (in vitro and in vivo); PMID 17035229, 17085434
- SMAD3 (SMAD family member 3): Thr-8, Ser-204, Ser-208, Ser-213 SILPFtPPIVK, SMDAGsPNLSP, GSPNLsPNPMS, SPNPMsPAHNN (in vitro and in vivo); PMID 17035229
